RP9 (retinitis pigmentosa 9 (autosomal dominant))
Signalling relations curated in SPIKE. Organism: Homo sapiens.

- Interacts with: SRSF1 (Y2H) [PMID 15652350, 17145710]